phloridzin biosynthesis

Organisms with evidence: Malus pumila, Malus domestica, Malus hupehensis, Malus sp.
Source: PlantCyc 17.0

Identifier: PWY-6515
Pathway class: Flavonoid Biosynthesis
Expected taxonomic range: Viridiplantae
References: PMID 20356611, 20410591

Summary:
phlorizin is a phenylproponoid derivative also known as phloretin 2-beta glucoside, it is a dihydrochalcone and the structure closely resembles the precursors chalcones [PMID 20356611]. phlorizin was first discovered in 1835 as a bitter tasting compound in barks of apple trees. Its distribution in the plant kingdom seems more widely present in the Malus species. Tissue distribution of the compound differs considerably; in Malus pumila and Lithocarpus polystachyus it mainly exists in fruits, in Malus hupehensis it is found in the stem and root barks, young leaves and fruits. The root bark contained more of it than the stem bark [PMID 20410591]. In Malus domestica, 90% of the soluble phenolics in the leaves is that of the dihydrochalcone phlorizin. This compound has been used for medicinal properties for a long time, modern medicine uses it in the control of blood sugar levels, protective agent to the heart from scavenging oxygen free radicals and antioxidant injuries. Studies have also shown that phlorizin has estrogenic and antiestrogenic activities [PMID 20410591]. Dihydrochalcones are related to flavonoids but very less is known about their biosynthetic route, some enzymes have been cloned and it seems to depend on the presence of a dehydrogenase that can convert the substrate p-dihydrocoumaroyl-CoA from 4-coumaroyl-CoA. No phlorizin biosynthesis occurs in Pyrus communis which is a closely related species of apples. This is due to the absence of the enzyme capable of catalyzing the first step of the biosynthesis namely the formation of p-dihydrocoumaroyl-CoA from 4-coumaroyl-CoA.

Reactions in order:
1. (E)-4-coumaroyl-CoA + NADPH + H+ => dihydro-4-coumaroyl-CoA + NADP+ (EC 1.3.1.117; RXN-11467)
   enzyme: NADPH:p-coumaroyl-CoA oxidoreductase [Malus pumila], gene not recorded; evidence: PMID 20356611. Note: The enzyme extracts of leaves of Malus pumila were able to reduce 4-coumaroyl-CoA to p-dihydrocoumaroyl-CoA in the presence of NADPH, and with FAD the reaction was reversible. The molecular cloning of this enzyme is under investigation.
2. dihydro-4-coumaroyl-CoA + 3 malonyl-CoA + 3 H+ => phloretin + 4 coenzyme A + 3 CO2 (EC 2.3.1.74; RXN-11468)
   enzyme: chalcone synthase [Malus domestica], encoded by CHS. Note: A cDNA clone was isolated from Malus x domestica and recombinantly expressed in E.coli, the expressed protein was purified and characterized. The gene encoded an enzyme that was a chalcone synthase and it is one of the four isoforms found in Malus x domestica. The enzyme catalyzed the conversion of p-dihydrocoumaroyl-CoA to phloretin and naringenin.
3. UDP-α-D-glucose + phloretin => phlorizin + UDP (EC 2.4.1.357; RXN-11465)
   enzyme: phloretin UDP-glycosyltransferase [Malus pumila], encoded by PGT1; evidence: PMID 18573104. Note: A cDNA clone was isolated from Malus tissues and recombinantly expressed in E.coli. The protein was purified from the heterologous host and characterized, it shares identity with plant UDP-glycosyltransferases. The gene was named MdPGT1 and the enzyme glycosylated phloretin specifically and not other dihydrochalcones, to form phlorezin. The enzyme was expressed in all the tissues where phlorizin accumulates; roots, leaves, stems and fruit, however highest accumulation occured in roots tissues.

Genes (2): CHS, PGT1
